One subsystem of Bordbar2010_Macrophage_Metabolism (BioModels MODEL1011090001), a genome-scale metabolic model of Homo sapiens: 1157 reactions (part 7 of 7).

reaction | equation | compartment | EC | gene rule | PMID
Transport into the mitochondria (carnitine) | Tetradecanoyl carnitine [cytoplasm] -> Tetradecanoyl carnitine [mitochondrion] | several | - | - | -
Thromboxane A2 transport | Thromboxane A2 [extracellular] <-> Thromboxane A2 [cytoplasm] | several | - | - | -
Thromboxane A2 intracellular transport | Thromboxane A2 [cytoplasm] <-> Thromboxane A2 [endoplasmic_reticulum] | several | - | - | -
Tyramine O-sulfate transport (diffusion) | Tyramine O-sulfate [cytoplasm] -> Tyramine O-sulfate [extracellular] | several | - | - | -
L-tyrosine transport | tyr-L [extracellular] <-> tyr-L [cytoplasm] | several | - | - | -
L-tyrosine transport in via sodium symport | Sodium [extracellular] + tyr-L [extracellular] -> Sodium [cytoplasm] + tyr-L [cytoplasm] | several | - | - | -
Udpacgal intracellular transport | UDP-N-acetyl-D-galactosamine [cytoplasm] <-> UDP-N-acetyl-D-galactosamine [lysosome] | several | - | - | -
UDPgalactose transport  Golgi apparatus | UDPgalactose [cytoplasm] -> UDPgalactose [Golgi] | several | - | - | -
UDP-Gal Golgi transport via CMP antiport | UDPgalactose [cytoplasm] + UMP C9H11N2O9P [Golgi] <-> UMP C9H11N2O9P [cytoplasm] + UDPgalactose [Golgi] | several | - | - | -
UDPGlcA endoplasmic reticulum transport via UMP antiport | UMP C9H11N2O9P [cytoplasm] + UDP-D-glucuronate [endoplasmic_reticulum] <-> UDP-D-glucuronate [cytoplasm] + UMP C9H11N2O9P [endoplasmic_reticulum] | several | - | - | -
Hyaluronan synthase | UDP-N-acetyl-D-glucosamine [cytoplasm] + UDP-D-glucuronate [cytoplasm] -> 2 H+ [cytoplasm] + 2 UDP C9H11N2O12P2 [cytoplasm] + Hyaluronan biosynthesis, precursor 1 [extracellular] | several | - | - | -
Hyaluronan synthase | UDP-N-acetyl-D-glucosamine [cytoplasm] + UDP-D-glucuronate [cytoplasm] + Hyaluronan biosynthesis, precursor 1 [extracellular] -> 2 H+ [cytoplasm] + 2 UDP C9H11N2O12P2 [cytoplasm] + Hyaluronan [extracellular] | several | - | - | -
Hyaluronan transport, extracellular to lysosome | Hyaluronan [extracellular] -> Hyaluronan [lysosome] | several | 3.2.1.35 | - | -
Udp intracellular transport | UDP C9H11N2O12P2 [cytoplasm] <-> UDP C9H11N2O12P2 [lysosome] | several | - | - | -
UDPGlcA Golgi transport via UMP antiport | UMP C9H11N2O9P [cytoplasm] + UDP-D-glucuronate [Golgi] <-> UDP-D-glucuronate [cytoplasm] + UMP C9H11N2O9P [Golgi] | several | - | - | -
UDP-Glc Golgi transport via CMP antiport | UDPglucose [cytoplasm] + UMP C9H11N2O9P [Golgi] <-> UMP C9H11N2O9P [cytoplasm] + UDPglucose [Golgi] | several | - | - | -
UDP-Glc endoplasmic reticulum transport via CMP antiport | UDPglucose [cytoplasm] + UMP C9H11N2O9P [endoplasmic_reticulum] <-> UMP C9H11N2O9P [cytoplasm] + UDPglucose [endoplasmic_reticulum] | several | - | - | -
UDP-Xyl endoplasmic reticular transport via CMP antiport | UDP-D-xylose [cytoplasm] + UMP C9H11N2O9P [endoplasmic_reticulum] <-> UMP C9H11N2O9P [cytoplasm] + UDP-D-xylose [endoplasmic_reticulum] | several | - | - | -
UDP-Xyl Golgi transport via CMP antiport | UDP-D-xylose [cytoplasm] + UMP C9H11N2O9P [Golgi] <-> UMP C9H11N2O9P [cytoplasm] + UDP-D-xylose [Golgi] | several | - | - | -
UDP-GalNAc endoplasmic reticulum transport via CMP antiport | UDP-N-acetyl-D-galactosamine [cytoplasm] + UMP C9H11N2O9P [endoplasmic_reticulum] <-> UMP C9H11N2O9P [cytoplasm] + UDP-N-acetyl-D-galactosamine [endoplasmic_reticulum] | several | - | - | -
UDP-GalNAc Golgi transport via CMP antiport | UDP-N-acetyl-D-galactosamine [cytoplasm] + UMP C9H11N2O9P [Golgi] <-> UMP C9H11N2O9P [cytoplasm] + UDP-N-acetyl-D-galactosamine [Golgi] | several | - | - | -
UDP-GlcNAc Golgi transport via CMP antiport | UDP-N-acetyl-D-glucosamine [cytoplasm] + UMP C9H11N2O9P [Golgi] <-> UMP C9H11N2O9P [cytoplasm] + UDP-N-acetyl-D-glucosamine [Golgi] | several | - | - | -
UMP transport (ER) | UMP C9H11N2O9P [cytoplasm] <-> UMP C9H11N2O9P [endoplasmic_reticulum] | several | - | - | -
Urate export from cytosol | Urate C5H4N4O3 [cytoplasm] -> Urate C5H4N4O3 [extracellular] | several | - | - | -
Uracil transport via facilated diffusion | Uracil [extracellular] <-> Uracil [cytoplasm] | several | - | - | -
Urea transport via facilitate diffusion | Urea CH4N2O [extracellular] <-> Urea CH4N2O [cytoplasm] | several | - | - | -
Urea, water cotransport | H2O [extracellular] + Urea CH4N2O [extracellular] <-> H2O [cytoplasm] + Urea CH4N2O [cytoplasm] | several | - | - | -
Urea transport via diffusion | Urea CH4N2O [cytoplasm] <-> Urea CH4N2O [mitochondrion] | several | - | - | -
Uridine facilated transport in cytosol | Uridine [extracellular] <-> Uridine [cytoplasm] | several | - | - | -
Uridine facilated transport from lysosome | Uridine [lysosome] <-> Uridine [cytoplasm] | several | - | - | -
Uridine facilated transport in mitochondria | Uridine [cytoplasm] <-> Uridine [mitochondrion] | several | - | - | -
Uridine  transport in nucleus | Uridine [cytoplasm] <-> Uridine [nucleus] | several | - | - | -
Uridine transport in via sodium symport | Sodium [extracellular] + Uridine [extracellular] -> Sodium [cytoplasm] + Uridine [cytoplasm] | several | - | - | -
Uridine transport in via sodium symport (1:2) | 2 Sodium [extracellular] + Uridine [extracellular] -> 2 Sodium [cytoplasm] + Uridine [cytoplasm] | several | - | - | -
UTP diffusion in nucleus | UTP C9H11N2O15P3 [cytoplasm] <-> UTP C9H11N2O15P3 [nucleus] | several | - | - | -
Transport into the mitochondria (carnitine) | Vaccenyl carnitine [cytoplasm] -> Vaccenyl carnitine [mitochondrion] | several | - | - | -
Fatty acid transport via diffusion | Vaccenic acid [extracellular] <-> Vaccenic acid [cytoplasm] | several | - | - | -
L-valine transport in via sodium symport | Sodium [extracellular] + val-L [extracellular] -> Sodium [cytoplasm] + val-L [cytoplasm] | several | - | - | -
Valine reversible mitochondrial transport | val-L [cytoplasm] <-> val-L [mitochondrion] | several | - | - | -
L-valine transport via diffusion (extracellular to cytosol) | val-L [extracellular] <-> val-L [cytoplasm] | several | - | - | -
Vitamin D2 transport from mitochondria | Vitamin D2; ergocalciferol [mitochondrion] <-> Vitamin D2; ergocalciferol [cytoplasm] | several | - | - | -
Vitamin D2 release | Vitamin D2; ergocalciferol [cytoplasm] -> Vitamin D2; ergocalciferol [extracellular] | several | - | - | -
Xanthine diffusion in peroxisome | Xanthine [cytoplasm] -> Xanthine [peroxisome] | several | - | - | -
27 hydroxy cholesterol transport | 27-Hydroxycholesterol [endoplasmic_reticulum] <-> 27-Hydroxycholesterol [mitochondrion] | several | - | - | -
Lipid, flip-flop intracellular transport | 3alpha,7alpha-Dihydroxy-5beta-cholestane [cytoplasm] <-> 3alpha,7alpha-Dihydroxy-5beta-cholestane [mitochondrion] | several | - | - | -
Lipid, flip-flop intracellular transport | 3alpha,7alpha-Dihydroxy-5beta-cholestane [cytoplasm] <-> 3alpha,7alpha-Dihydroxy-5beta-cholestane [endoplasmic_reticulum] | several | - | - | -
Lipid, flip-flop intracellular transport | 7alpha-Hydroxycholest-4-en-3-one [cytoplasm] <-> 7alpha-Hydroxycholest-4-en-3-one [endoplasmic_reticulum] | several | - | - | -
Cholesterol ester transporter | Cholesterol ester [extracellular] <-> Cholesterol ester [cytoplasm] | several | - | - | -
24 trihydroxy cholesterol transport | 7-alpha,24(S)-Dihydroxycholesterol [cytoplasm] <-> 7-alpha,24(S)-Dihydroxycholesterol [extracellular] | several | - | - | -
25 trihydroxy cholesterol transport | 7-alpha,25-Dihydroxycholesterol [endoplasmic_reticulum] <-> 7-alpha,25-Dihydroxycholesterol [cytoplasm] | several | - | - | -
25 trihydroxy cholesterol transport | 7-alpha,25-Dihydroxycholesterol [cytoplasm] <-> 7-alpha,25-Dihydroxycholesterol [extracellular] | several | - | - | -
27 trihydroxy cholesterol transport | 7-alpha,27-Dihydroxycholesterol [endoplasmic_reticulum] <-> 7-alpha,27-Dihydroxycholesterol [cytoplasm] | several | - | - | -
27 trihydroxy cholesterol transport | 7-alpha,27-Dihydroxycholesterol [cytoplasm] <-> 7-alpha,27-Dihydroxycholesterol [extracellular] | several | - | - | -
Lipid, flip-flop intracellular transport | 3alpha,7alpha,12alpha-Trihydroxy-5beta-cholestane [cytoplasm] <-> 3alpha,7alpha,12alpha-Trihydroxy-5beta-cholestane [mitochondrion] | several | - | - | -
Lipid, flip-flop intracellular transport | 3alpha,7alpha,12alpha-Trihydroxy-5beta-cholestane [cytoplasm] <-> 3alpha,7alpha,12alpha-Trihydroxy-5beta-cholestane [endoplasmic_reticulum] | several | - | - | -
Xyl-L-Ser (protein) transport from endoplasmic reticulum to Golgi apparatus | Xyl-L-Ser (protein) [endoplasmic_reticulum] -> Xyl-L-Ser (protein) [Golgi] | several | - | - | -
Xylitol transport via passive diffusion | Xylitol C5H12O5 [extracellular] <-> Xylitol C5H12O5 [cytoplasm] | several | - | - | -
Gamma-Tocopherol (Vit. E) transport | yvite [extracellular] -> yvite [cytoplasm] | several | - | - | -
25-hydroxyvitamin D2 transport from cytoplasm | 25-Hydroxyvitamin D2 [cytoplasm] -> 25-Hydroxyvitamin D2 [extracellular] | several | - | - | -
25-hydroxyvitamin D2 transport in cytoplasm | 25-Hydroxyvitamin D2 [extracellular] -> 25-Hydroxyvitamin D2 [cytoplasm] | several | - | - | -
25HVITD2tin-m | 25-Hydroxyvitamin D2 [cytoplasm] -> 25-Hydroxyvitamin D2 [mitochondrion] | several | - | - | -
25-hydroxyvitamin D2 transport from mitochondria | 25-Hydroxyvitamin D2 [mitochondrion] -> 25-Hydroxyvitamin D2 [cytoplasm] | several | - | - | -
25-hydroxyvitamin D3 transport from cytoplasm | 25-Hydroxyvitamin D3 [cytoplasm] -> 25-Hydroxyvitamin D3 [extracellular] | several | - | - | -
25-hydroxyvitamin D3 transport in cytoplasm | 25-Hydroxyvitamin D3 [extracellular] -> 25-Hydroxyvitamin D3 [cytoplasm] | several | - | - | -
25HVITD3tin-m | 25-Hydroxyvitamin D3 [cytoplasm] -> 25-Hydroxyvitamin D3 [mitochondrion] | several | - | - | -
25-hydroxyvitamin D3 transport from mitochondria | 25-Hydroxyvitamin D3 [mitochondrion] -> 25-Hydroxyvitamin D3 [cytoplasm] | several | - | - | -
Fatty acid transport via diffusion | Adrenic acid [extracellular] <-> Adrenic acid [cytoplasm] | several | - | - | -
Fatty acid electroneutral transport | Adrenic acid [cytoplasm] + Sodium [cytoplasm] <-> Adrenic acid [extracellular] + Sodium [extracellular] | several | - | - | -
Fatty acid transport via diffusion | Arachidonic acid [extracellular] <-> Arachidonic acid [cytoplasm] | several | - | - | -
Intracellular transport | Arachidonic acid [cytoplasm] <-> Arachidonic acid [endoplasmic_reticulum] | several | - | - | -
Fatty acid electroneutral transport | Arachidonic acid [cytoplasm] + Sodium [cytoplasm] <-> Arachidonic acid [extracellular] + Sodium [extracellular] | several | - | - | -
Fatty acid transport via diffusion | Arachidic acid [extracellular] <-> Arachidic acid [cytoplasm] | several | - | - | -
Fatty acid electroneutral transport | Arachidic acid [cytoplasm] + Sodium [cytoplasm] <-> Arachidic acid [extracellular] + Sodium [extracellular] | several | - | - | -
Fatty acid transport via diffusion | Cervonic acid, C22:6 n-3 [extracellular] <-> Cervonic acid, C22:6 n-3 [cytoplasm] | several | - | - | -
Fatty acid electroneutral transport | Cervonic acid, C22:6 n-3 [cytoplasm] + Sodium [cytoplasm] <-> Cervonic acid, C22:6 n-3 [extracellular] + Sodium [extracellular] | several | - | - | -
DADP transport via dCDP antiport | DADP C10H12N5O9P2 [cytoplasm] + DCDP C9H12N3O10P2 [mitochondrion] -> DCDP C9H12N3O10P2 [cytoplasm] + DADP C10H12N5O9P2 [mitochondrion] | several | - | - | -
DUDP transport via dADP antiport | DUDP C9H11N2O11P2 [cytoplasm] + DADP C10H12N5O9P2 [mitochondrion] -> DADP C10H12N5O9P2 [cytoplasm] + DUDP C9H11N2O11P2 [mitochondrion] | several | - | - | -
DADP transport via dGDP antiport | DADP C10H12N5O9P2 [cytoplasm] + DGDP C10H12N5O10P2 [mitochondrion] -> DGDP C10H12N5O10P2 [cytoplasm] + DADP C10H12N5O9P2 [mitochondrion] | several | - | - | -
DTDP transport via dADP antiport | DTDP C10H13N2O11P2 [cytoplasm] + DADP C10H12N5O9P2 [mitochondrion] -> DADP C10H12N5O9P2 [cytoplasm] + DTDP C10H13N2O11P2 [mitochondrion] | several | - | - | -
DADP transport via ADP antiport | DADP C10H12N5O9P2 [cytoplasm] + ADP C10H12N5O10P2 [mitochondrion] -> ADP C10H12N5O10P2 [cytoplasm] + DADP C10H12N5O9P2 [mitochondrion] | several | - | - | -
DCDP transport via dADP antiport | DCDP C9H12N3O10P2 [cytoplasm] + DADP C10H12N5O9P2 [mitochondrion] -> DADP C10H12N5O9P2 [cytoplasm] + DCDP C9H12N3O10P2 [mitochondrion] | several | - | - | -
DADP transport via ATP antiport | DADP C10H12N5O9P2 [cytoplasm] + ATP C10H12N5O13P3 [mitochondrion] -> ATP C10H12N5O13P3 [cytoplasm] + DADP C10H12N5O9P2 [mitochondrion] | several | - | - | -
DGDP transport via dADP antiport | DGDP C10H12N5O10P2 [cytoplasm] + DADP C10H12N5O9P2 [mitochondrion] -> DADP C10H12N5O9P2 [cytoplasm] + DGDP C10H12N5O10P2 [mitochondrion] | several | - | - | -
DADP transport via dUDP antiport | DADP C10H12N5O9P2 [cytoplasm] + DUDP C9H11N2O11P2 [mitochondrion] -> DUDP C9H11N2O11P2 [cytoplasm] + DADP C10H12N5O9P2 [mitochondrion] | several | - | - | -
DUTP transport via dADP antiport | DUTP C9H11N2O14P3 [cytoplasm] + DADP C10H12N5O9P2 [mitochondrion] -> DADP C10H12N5O9P2 [cytoplasm] + DUTP C9H11N2O14P3 [mitochondrion] | several | - | - | -
DADP transport via dTDP antiport | DADP C10H12N5O9P2 [cytoplasm] + DTDP C10H13N2O11P2 [mitochondrion] -> DTDP C10H13N2O11P2 [cytoplasm] + DADP C10H12N5O9P2 [mitochondrion] | several | - | - | -
DTTP transport via dADP antiport | DTTP C10H13N2O14P3 [cytoplasm] + DADP C10H12N5O9P2 [mitochondrion] -> DADP C10H12N5O9P2 [cytoplasm] + DTTP C10H13N2O14P3 [mitochondrion] | several | - | - | -
DCTP transport via dADP antiport | DCTP C9H12N3O13P3 [cytoplasm] + DADP C10H12N5O9P2 [mitochondrion] -> DADP C10H12N5O9P2 [cytoplasm] + DCTP C9H12N3O13P3 [mitochondrion] | several | - | - | -
DGTP transport via dADP antiport | DGTP C10H12N5O13P3 [cytoplasm] + DADP C10H12N5O9P2 [mitochondrion] -> DADP C10H12N5O9P2 [cytoplasm] + DGTP C10H12N5O13P3 [mitochondrion] | several | - | - | -
Deoxynucleotide carrier (datp), mitochondrial | DATP C10H12N5O12P3 [cytoplasm] + DADP C10H12N5O9P2 [mitochondrion] -> DADP C10H12N5O9P2 [cytoplasm] + DATP C10H12N5O12P3 [mitochondrion] | several | - | - | -
DTDP transport via ATP antiport | DTDP C10H13N2O11P2 [cytoplasm] + ATP C10H12N5O13P3 [mitochondrion] -> ATP C10H12N5O13P3 [cytoplasm] + DTDP C10H13N2O11P2 [mitochondrion] | several | - | - | -
DUDP transport via dTDP antiport | DUDP C9H11N2O11P2 [cytoplasm] + DTDP C10H13N2O11P2 [mitochondrion] -> DTDP C10H13N2O11P2 [cytoplasm] + DUDP C9H11N2O11P2 [mitochondrion] | several | - | - | -
DTDP transport via ADP antiport | DTDP C10H13N2O11P2 [cytoplasm] + ADP C10H12N5O10P2 [mitochondrion] -> ADP C10H12N5O10P2 [cytoplasm] + DTDP C10H13N2O11P2 [mitochondrion] | several | - | - | -
DCDP transport via dTDP antiport | DCDP C9H12N3O10P2 [cytoplasm] + DTDP C10H13N2O11P2 [mitochondrion] -> DTDP C10H13N2O11P2 [cytoplasm] + DCDP C9H12N3O10P2 [mitochondrion] | several | - | - | -
DUDP transport via dCDP antiport | DUDP C9H11N2O11P2 [cytoplasm] + DCDP C9H12N3O10P2 [mitochondrion] -> DCDP C9H12N3O10P2 [cytoplasm] + DUDP C9H11N2O11P2 [mitochondrion] | several | - | - | -
DCDP transport via dUDP antiport | DCDP C9H12N3O10P2 [cytoplasm] + DUDP C9H11N2O11P2 [mitochondrion] -> DUDP C9H11N2O11P2 [cytoplasm] + DCDP C9H12N3O10P2 [mitochondrion] | several | - | - | -
DTDP transport via dCDP antiport | DTDP C10H13N2O11P2 [cytoplasm] + DCDP C9H12N3O10P2 [mitochondrion] -> DCDP C9H12N3O10P2 [cytoplasm] + DTDP C10H13N2O11P2 [mitochondrion] | several | - | - | -
DCDP transport via dGDP antiport | DCDP C9H12N3O10P2 [cytoplasm] + DGDP C10H12N5O10P2 [mitochondrion] -> DGDP C10H12N5O10P2 [cytoplasm] + DCDP C9H12N3O10P2 [mitochondrion] | several | - | - | -
DGDP transport via dCDP antiport | DGDP C10H12N5O10P2 [cytoplasm] + DCDP C9H12N3O10P2 [mitochondrion] -> DCDP C9H12N3O10P2 [cytoplasm] + DGDP C10H12N5O10P2 [mitochondrion] | several | - | - | -
DCDP transport via ADP antiport | DCDP C9H12N3O10P2 [cytoplasm] + ADP C10H12N5O10P2 [mitochondrion] -> ADP C10H12N5O10P2 [cytoplasm] + DCDP C9H12N3O10P2 [mitochondrion] | several | - | - | -
DATP transport via dCDP antiport | DATP C10H12N5O12P3 [cytoplasm] + DCDP C9H12N3O10P2 [mitochondrion] -> DCDP C9H12N3O10P2 [cytoplasm] + DATP C10H12N5O12P3 [mitochondrion] | several | - | - | -
DCDP transport via ATP antiport | DCDP C9H12N3O10P2 [cytoplasm] + ATP C10H12N5O13P3 [mitochondrion] -> ATP C10H12N5O13P3 [cytoplasm] + DCDP C9H12N3O10P2 [mitochondrion] | several | - | - | -
DUTP transport via dCDP antiport | DUTP C9H11N2O14P3 [cytoplasm] + DCDP C9H12N3O10P2 [mitochondrion] -> DCDP C9H12N3O10P2 [cytoplasm] + DUTP C9H11N2O14P3 [mitochondrion] | several | - | - | -
DTTP transport via dCDP antiport | DTTP C10H13N2O14P3 [cytoplasm] + DCDP C9H12N3O10P2 [mitochondrion] -> DCDP C9H12N3O10P2 [cytoplasm] + DTTP C10H13N2O14P3 [mitochondrion] | several | - | - | -
Deoxynucleotide carrier (dctp), mitochondrial | DCTP C9H12N3O13P3 [cytoplasm] + DCDP C9H12N3O10P2 [mitochondrion] -> DCDP C9H12N3O10P2 [cytoplasm] + DCTP C9H12N3O13P3 [mitochondrion] | several | - | - | -
DGTP transport via dCDP antiport | DGTP C10H12N5O13P3 [cytoplasm] + DCDP C9H12N3O10P2 [mitochondrion] -> DCDP C9H12N3O10P2 [cytoplasm] + DGTP C10H12N5O13P3 [mitochondrion] | several | - | - | -
DUDP transport via dGDP antiport | DUDP C9H11N2O11P2 [cytoplasm] + DGDP C10H12N5O10P2 [mitochondrion] -> DGDP C10H12N5O10P2 [cytoplasm] + DUDP C9H11N2O11P2 [mitochondrion] | several | - | - | -
DGDP transport via ATP antiport | DGDP C10H12N5O10P2 [cytoplasm] + ATP C10H12N5O13P3 [mitochondrion] -> ATP C10H12N5O13P3 [cytoplasm] + DGDP C10H12N5O10P2 [mitochondrion] | several | - | - | -
DTDP transport via dGTP antiport | DTDP C10H13N2O11P2 [cytoplasm] + DGDP C10H12N5O10P2 [mitochondrion] -> DGDP C10H12N5O10P2 [cytoplasm] + DTDP C10H13N2O11P2 [mitochondrion] | several | - | - | -
DGDP transport via dUDP antiport | DGDP C10H12N5O10P2 [cytoplasm] + DUDP C9H11N2O11P2 [mitochondrion] -> DUDP C9H11N2O11P2 [cytoplasm] + DGDP C10H12N5O10P2 [mitochondrion] | several | - | - | -
DUTP transport via dGDP antiport | DUTP C9H11N2O14P3 [cytoplasm] + DGDP C10H12N5O10P2 [mitochondrion] -> DGDP C10H12N5O10P2 [cytoplasm] + DUTP C9H11N2O14P3 [mitochondrion] | several | - | - | -
DGDP transport via dTDP antiport | DGDP C10H12N5O10P2 [cytoplasm] + DTDP C10H13N2O11P2 [mitochondrion] -> DTDP C10H13N2O11P2 [cytoplasm] + DGDP C10H12N5O10P2 [mitochondrion] | several | - | - | -
DTTP transport via dGDP antiport | DTTP C10H13N2O14P3 [cytoplasm] + DGDP C10H12N5O10P2 [mitochondrion] -> DGDP C10H12N5O10P2 [cytoplasm] + DTTP C10H13N2O14P3 [mitochondrion] | several | - | - | -
DCTP transport via dGDP antiport | DCTP C9H12N3O13P3 [cytoplasm] + DGDP C10H12N5O10P2 [mitochondrion] -> DGDP C10H12N5O10P2 [cytoplasm] + DCTP C9H12N3O13P3 [mitochondrion] | several | - | - | -
DGTP transport via dGDP antiport | DGTP C10H12N5O13P3 [cytoplasm] + DGDP C10H12N5O10P2 [mitochondrion] -> DGDP C10H12N5O10P2 [cytoplasm] + DGTP C10H12N5O13P3 [mitochondrion] | several | - | - | -
DATP transport via dGDP antiport | DATP C10H12N5O12P3 [cytoplasm] + DGDP C10H12N5O10P2 [mitochondrion] -> DGDP C10H12N5O10P2 [cytoplasm] + DATP C10H12N5O12P3 [mitochondrion] | several | - | - | -
DTDP transport via dUDP antiport | DTDP C10H13N2O11P2 [cytoplasm] + DUDP C9H11N2O11P2 [mitochondrion] -> DUDP C9H11N2O11P2 [cytoplasm] + DTDP C10H13N2O11P2 [mitochondrion] | several | - | - | -
DUTP transport via dTDP antiport | DUTP C9H11N2O14P3 [cytoplasm] + DTDP C10H13N2O11P2 [mitochondrion] -> DTDP C10H13N2O11P2 [cytoplasm] + DUTP C9H11N2O14P3 [mitochondrion] | several | - | - | -
DTDP nuclear transport | DTDP C10H13N2O11P2 [cytoplasm] <-> DTDP C10H13N2O11P2 [nucleus] | several | - | - | -
Deoxynucleotide carrier (dttp), mitochondrial | DTTP C10H13N2O14P3 [cytoplasm] + DTDP C10H13N2O11P2 [mitochondrion] -> DTDP C10H13N2O11P2 [cytoplasm] + DTTP C10H13N2O14P3 [mitochondrion] | several | - | - | -
DATP transport via dTDP antiport | DATP C10H12N5O12P3 [cytoplasm] + DTDP C10H13N2O11P2 [mitochondrion] -> DTDP C10H13N2O11P2 [cytoplasm] + DATP C10H12N5O12P3 [mitochondrion] | several | - | - | -
DGTP transport via dTDP antiport | DGTP C10H12N5O13P3 [cytoplasm] + DTDP C10H13N2O11P2 [mitochondrion] -> DTDP C10H13N2O11P2 [cytoplasm] + DGTP C10H12N5O13P3 [mitochondrion] | several | - | - | -
DUDP transport via ADP antiport | DUDP C9H11N2O11P2 [cytoplasm] + ADP C10H12N5O10P2 [mitochondrion] -> ADP C10H12N5O10P2 [cytoplasm] + DUDP C9H11N2O11P2 [mitochondrion] | several | - | - | -
DUTP transport via dUDP antiport | DUTP C9H11N2O14P3 [cytoplasm] + DUDP C9H11N2O11P2 [mitochondrion] -> DUDP C9H11N2O11P2 [cytoplasm] + DUTP C9H11N2O14P3 [mitochondrion] | several | - | - | -
DUDP transport via ATP antiport | DUDP C9H11N2O11P2 [cytoplasm] + ATP C10H12N5O13P3 [mitochondrion] -> ATP C10H12N5O13P3 [cytoplasm] + DUDP C9H11N2O11P2 [mitochondrion] | several | - | - | -
DTTP transport via dUDP antiport | DTTP C10H13N2O14P3 [cytoplasm] + DUDP C9H11N2O11P2 [mitochondrion] -> DUDP C9H11N2O11P2 [cytoplasm] + DTTP C10H13N2O14P3 [mitochondrion] | several | - | - | -
DUDP nuclear transport | DUDP C9H11N2O11P2 [cytoplasm] <-> DUDP C9H11N2O11P2 [nucleus] | several | - | - | -
DATP transport via dUDP antiport | DATP C10H12N5O12P3 [cytoplasm] + DUDP C9H11N2O11P2 [mitochondrion] -> DUDP C9H11N2O11P2 [cytoplasm] + DATP C10H12N5O12P3 [mitochondrion] | several | - | - | -
DCTP transport via dUDP antiport | DCTP C9H12N3O13P3 [cytoplasm] + DUDP C9H11N2O11P2 [mitochondrion] -> DUDP C9H11N2O11P2 [cytoplasm] + DCTP C9H12N3O13P3 [mitochondrion] | several | - | - | -
DGTP transport via dUDP antiport | DGTP C10H12N5O13P3 [cytoplasm] + DUDP C9H11N2O11P2 [mitochondrion] -> DUDP C9H11N2O11P2 [cytoplasm] + DGTP C10H12N5O13P3 [mitochondrion] | several | - | - | -
Dopamine secretion via secretory vesicle (ATP driven) | 2 ATP C10H12N5O13P3 [cytoplasm] + 3 Dopamine [cytoplasm] + 2 H2O [cytoplasm] -> 2 ADP C10H12N5O10P2 [cytoplasm] + 2 H+ [cytoplasm] + 2 Phosphate [cytoplasm] + 3 Dopamine [extracellular] | several | - | - | -
DOPAt4(2)r | Dopamine [extracellular] + 2 Sodium [extracellular] <-> Dopamine [cytoplasm] + 2 Sodium [cytoplasm] | several | - | - | -
Dopamine uniport | Dopamine [extracellular] <-> Dopamine [cytoplasm] | several | - | - | -
Fatty acid electroneutral transport | Sodium [cytoplasm] + Octadecenoate (n-C18:1) [cytoplasm] <-> Sodium [extracellular] + Octadecenoate (n-C18:1) [extracellular] | several | - | - | -
OCDCEAtr | Octadecenoate (n-C18:1) [extracellular] <-> Octadecenoate (n-C18:1) [cytoplasm] | several | - | - | -
Fatty acid electroneutral transport | Sodium [cytoplasm] + Octadecanoate (n-C18:0) [cytoplasm] <-> Sodium [extracellular] + Octadecanoate (n-C18:0) [extracellular] | several | - | - | -
OCDCAtr | Octadecanoate (n-C18:0) [extracellular] <-> Octadecanoate (n-C18:0) [cytoplasm] | several | - | - | -
Fatty acid electroneutral transport | Lignoceric acid [cytoplasm] + Sodium [cytoplasm] <-> Lignoceric acid [extracellular] + Sodium [extracellular] | several | - | - | -
Fatty acid transport via diffusion | Lignoceric acid [extracellular] <-> Lignoceric acid [cytoplasm] | several | - | - | -
Fatty acid electroneutral transport | Sodium [cytoplasm] + Nervonic acid [cytoplasm] <-> Sodium [extracellular] + Nervonic acid [extracellular] | several | - | - | -
Fatty acid transport via diffusion | Nervonic acid [extracellular] <-> Nervonic acid [cytoplasm] | several | - | - | -
GDPFuc Golgi transport via CMP antiport | GDP-L-fucose [cytoplasm] + GMP C10H12N5O8P [Golgi] <-> GMP C10H12N5O8P [cytoplasm] + GDP-L-fucose [Golgi] | several | - | - | -
GMP transport (Golgi) | GMP C10H12N5O8P [cytoplasm] <-> GMP C10H12N5O8P [Golgi] | several | - | - | -
GMP nuclear transport | GMP C10H12N5O8P [cytoplasm] <-> GMP C10H12N5O8P [nucleus] | several | - | - | -
Histamine secretion via secretory vesicle (ATP driven) | 2 ATP C10H12N5O13P3 [cytoplasm] + 2 H2O [cytoplasm] + 3 Histamine extracellular [cytoplasm] -> 2 ADP C10H12N5O10P2 [cytoplasm] + 2 H+ [cytoplasm] + 2 Phosphate [cytoplasm] + 3 Histamine extracellular [extracellular] | several | - | - | -
Histamine uniport | Histamine extracellular [extracellular] <-> Histamine extracellular [cytoplasm] | several | - | - | -
L-leucine transport in via sodium symport | leu-L [extracellular] + Sodium [extracellular] -> leu-L [cytoplasm] + Sodium [cytoplasm] | several | - | - | -
Leucine mitochondrial transport | leu-L [cytoplasm] <-> leu-L [mitochondrion] | several | - | - | -
L-leucine transport via diffusion | leu-L [extracellular] <-> leu-L [cytoplasm] | several | - | - | -
Methionine/Leucine exchange (Met in) | leu-L [cytoplasm] + met-L [extracellular] -> met-L [cytoplasm] + leu-L [extracellular] | several | - | - | -
Noradrenaline secretion via secretory vesicle (ATP driven) | 2 ATP C10H12N5O13P3 [cytoplasm] + 2 H2O [cytoplasm] + 3 Norepinephrine [cytoplasm] -> 2 ADP C10H12N5O10P2 [cytoplasm] + 2 H+ [cytoplasm] + 2 Phosphate [cytoplasm] + 3 Norepinephrine [extracellular] | several | - | - | -
NRPPHRt4(2)r | 2 Sodium [extracellular] + Norepinephrine [extracellular] <-> 2 Sodium [cytoplasm] + Norepinephrine [cytoplasm] | several | - | - | -
Norepinephrine uniport | Norepinephrine [extracellular] <-> Norepinephrine [cytoplasm] | several | - | - | -
Vitamin D3 release | Calciol; (+)-Vitamin D3 [cytoplasm] -> Calciol; (+)-Vitamin D3 [extracellular] | several | - | - | -
Vitamin D3 uptake | Calciol; (+)-Vitamin D3 [extracellular] -> Calciol; (+)-Vitamin D3 [cytoplasm] | several | - | - | -
Vitamin D3 transport in mitochondria | Calciol; (+)-Vitamin D3 [cytoplasm] -> Calciol; (+)-Vitamin D3 [mitochondrion] | several | - | - | -
Vitamin D3 transport from mitochondria | Calciol; (+)-Vitamin D3 [mitochondrion] -> Calciol; (+)-Vitamin D3 [cytoplasm] | several | - | - | -

Subsystem: Transport reactions